Pathway: molybdopterin biosynthesis
Organism: Clostridium botulinum (strain 657 / Type Ba4)

Class: Cofactor biosynthesis

Member: GTP 3',8-cyclase, gene moaA (CLJ_B2144), UniProt C3KXJ8, EC 4.1.99.22
  GTP + AH2 + S-adenosyl-L-methionine = (8S)-3',8-cyclo-7,8-dihydroguanosine 5'-triphosphate + 5'-deoxyadenosine + L-methionine + A + H(+) [RHEA:49576]
  Cofactors: [4Fe-4S] cluster
  Function: Catalyzes the cyclization of GTP to (8S)-3',8-cyclo-7,8-dihydroguanosine 5'-triphosphate.
  Evidence for the pathway: by sequence model
